Pathway figure: Central role of NLRP3 inflammasome activation and neutrophil-macrophage crosstalk in perpetuating a vicious cycle of inflammation and atherosclerosis progression
Paper: Exploring Neutrophil Extracellular Traps in Cardiovascular Pathologies: The Impact of Lipid Profiles, PAD4, and Radiation. Siarhei A. Dabravolski, et al. Biocell. 2025;49(6). PMC12333638, F2
Candidate Homo sapiens genes, from OCR of the figure and alias matching: TLR4, TNF, CCL2, CXCL1, CXCL2, CIT, NOD1, CD36, ABCG1, ABCA1

Caption: The central role of NLRP3 inflammasome activation and neutrophil-macrophage crosstalk in perpetuating a vicious cycle of inflammation and atherosclerosis progression. Components of NET (dead mitochondria, cell-free DNA, and others) prime macrophages and activate the NLRP3 inflammasome, facilitating the production and release of various pro-inflammatory cytokines (ILs, TNFα, and others (listed in the magenta box)), thereby activating neutrophils to form NET. Similarly, the NLRP3 inflammasome in neutrophils has been shown to produce and release IL-1β into the extracellular space, thus completing the vicious inflammatory circle (yellow arrows). Other signals (such as LPS and ROS) have also been shown to activate the NLRP3 inflammasome in both neutrophils and macrophages. In neutrophils, citH3 and the citH3-DNA complex up-regulate IL-1β expression and promote NET formation by acting on TLR4. MiR-155 has been identified as a positive regulator of PAD4, which subsequently positively regulates NET formation both directly and indirectly via the NLRP3 inflammasome. Both LDL and oxLDL promote NETosis, while NETosis facilitates the oxidation of LDL to oxLDL and down-regulates the expression of the oxLDL receptor CD36. HFD activates NOD1, which up-regulates the oxLDL receptor LOX1 and down-regulates cholesterol efflux genes (ABCA1/G1), thereby increasing oxLDL uptake and accumulation in macrophages. Intracellular oxLDL further increases pro-inflammatory cytokine levels via NLRP3 inflammasome stimulation and facilitates foam cell formation. Positive regulation is depicted with green arrows, negative regulation with red blunt lines, and dotted arrows represent missing steps in a multi-component signalling pathway. Abbreviations: NOD-, LRR- and pyrin domain-containing protein 3 (NLRP3); tumour necrosis factor alpha (TNFα); interleukin (IL); lipopolysaccharide (LPS); reactive oxygen species (ROS); citrullinated H3 (citH3); toll-like receptor 4 (TLR4); peptidyl arginine deiminase 4 (PAD4); oxidised low-density lipoprotein (oxLDL); a cluster of differentiation 36 (CD36, or fatty acid translocase (FAT)); nucleotide-binding oligomerisation domain 1 (NOD1); lectin-type oxidised LDL receptor 1 (LOX1); ATP-binding cassette transporter A1 (ABCA1); ATP-binding cassette transporter G1 (ABCG1)
